Reaction: perillate (MNXM2414) + ATP (MNXM3) + CoA (MNXM727276) = ADP (MNXM40333) + perillyl-coenzyme A (MNXM736862) + phosphate (MNXM9) + H2O (WATER)
Not balanced or not checked.
Compounds:
- perillate (MNXM2414; chebi:62641), C10H13O2, charge -1, SMILES C=C(C)C1CC=C(C(=O)[O-])CC1
- ATP (MNXM3; chebi:30616), C10H12N5O13P3, charge -4, SMILES NC1=NC=NC2=C1N=CN2[C@@H]1O[C@H](COP(=O)([O-])OP(=O)([O-])OP(=O)([O-])[O-])[C@@H](O)[C@H]1O
- CoA (MNXM727276; chebi:57287), C21H32N7O16P3S, charge -4, SMILES CC(C)(COP(=O)([O-])OP(=O)([O-])OC[C@H]1O[C@@H](N2C=NC3=C2N=CN=C3N)[C@H](O)[C@@H]1OP(=O)([O-])[O-])[C@@H](O)C(=O)NCCC(=O)NCCS
- ADP (MNXM40333; chebi:456216), C10H12N5O10P2, charge -3, SMILES NC1=NC=NC2=C1N=CN2[C@@H]1O[C@H](COP(=O)([O-])OP(=O)([O-])[O-])[C@@H](O)[C@H]1O
- perillyl-coenzyme A (MNXM736862; chebi:37002), C31H48N7O17P3S, charge 0, SMILES C=C(C)C1CC=C(C(=O)SCCNC(=O)CCNC(=O)[C@H](O)C(C)(C)COP(=O)(O)OP(=O)(O)OC[C@H]2O[C@@H](N3C=NC4=C3N=CN=C4N)[C@H](O)[C@@H]2OP(=O)(O)O)CC1
- phosphate (MNXM9; chebi:43474), HO4P, charge -2, SMILES [H]OP(=O)([O-])[O-]
- H2O (WATER; mnx:WATER), H2O, charge 0, SMILES [H]O[H]

The same reaction in each source database:
- KEGG: Perillic acid + CoA + ATP <=> Perillyl-CoA + H2O + ADP + Orthophosphate

Names: perillic acid:CoA ligase (ADP-forming)
EC numbers: 6.2.1.-
Source identifiers: KEGG R06367
MetaNetX MNXR149547
